Relations of Homo sapiens PRKAR2B in PhosphoSitePlus, through Pathway Commons

PRKAR2B has its phosphorylation controlled by PRKACA [PMID 15187164, 15822905, 18318008, 19651622, 19664995, 19690332 and 30 more].